(2S)-2-Nitrosobutanedioate
KEGG compound C22334

Properties
* Formula: C4H5NO5
* Exact mass: 147.0168
* Mol weight: 147.0862

Reactions
* N,N-Dihydroxy-L-aspartate <=> (2S)-2-Nitrosobutanedioate + H2O (R12910, EC 1.14.13.248)
* (2S)-2-Nitrosobutanedioate + NADPH + H+ + Oxygen <=> (2S)-2-Nitrobutanedioate + NADP+ + H2O (R12911, EC 1.14.13.248)
